trans-cinnamate,NADPH:oxygen oxidoreductase (2-hydroxylating)
KEGG reaction R02254

## Equation
trans-Cinnamate + Oxygen + NADPH + H+ <=> trans-2-Hydroxycinnamate + NADP+ + H2O

## Compounds
* H2O (C00001, H2O)
* NADPH (C00005, C21H30N7O17P3)
* NADP+ (C00006, C21H29N7O17P3)
* Oxygen (C00007, O2)
* H+ (C00080, H)
* trans-Cinnamate (C00423, C9H8O2)
* trans-2-Hydroxycinnamate (C01772, C9H8O3)

## Substrate-product pairs
* NADPH / NADP+ (RC00001)
* trans-Cinnamate / trans-2-Hydroxycinnamate (RC00046)

## Pathways
* Phenylalanine metabolism (map00360)
* Biosynthesis of various plant secondary metabolites (map00999)
* Metabolic pathways (map01100)
* Biosynthesis of secondary metabolites (map01110)
* Microbial metabolism in diverse environments (map01120)

## Enzymes
* trans-cinnamate 2-monooxygenase (EC 1.14.13.14)

## Cross-references
* RHEA: 10959
